Overlaid networks predicted by the PLS method and generated by IPA pathway designer
Modeling microRNA-mRNA Interactions Using PLS Regression in Human Colon Cancer. Xiaohong Li, et al. BMC Med Genomics. 2011;4:44-44. PMC3123543, F4

Overlaid networks predicted by the PLS method and generated by IPA pathway designer. A. Depicted is an overlaid miRNA-mediated network consisting of the top network 1 from Figure 3A on the left side of this network (green-colored miRNAs) and 27 miRNAs labeled with ML on the right that were significantly associated with the pink-colored mRNAs that were predicted by PLS. B. Depicted is an overlaid miRNA-mediated network consisting of the top network 2 from the Figure 3B on the left side of this network (green-colored miRNAs) and 12 miRNAs labeled with ML on the right that were significantly associated with the pink-colored mRNAsthat were predicted by PLS.

Text mining of the figure suggests these Homo sapiens genes: ELF2, MIDN, TES, EREG
